Apixaban’s modulatory effects on factor Xa and associated inflammatory signaling pathways in an osteoarthritic chondrocyte model
Beyond Anticoagulation: A Comprehensive Review of Non-Vitamin K Oral Anticoagulants (NOACs) in Inflammation and Protease-Activated Receptor Signaling. Shirin Jannati, et al. Int J Mol Sci. 2024 Aug;25(16). PMC11355043, F5

Proposed mechanism of apixaban’s modulatory effects on factor Xa and associated inflammatory signaling pathways in an osteoarthritic chondrocyte model. This illustration delineates the pathways through which apixaban may exert anti-inflammation in the context of osteoarthritis. Apixaban targets FXa, inhibiting its ability to bind and activate PAR2, which is represented by the red inhibitory line. This intervention most likely attenuates the downstream signaling cascades involved in OA pathophysiology: 1. PAR2 inhibition: The blockage of PAR2 activation by apixaban may ameliorate the downstream signaling events mediated by ERK1/2 that lead to the production of pro-inflammatory cytokines, such as TNF-α and IL-1β, potentially alleviating chronic pain associated with OA. 2. Cytokine modulation: The expected reduction in TNF-α and IL-1β due to apixaban’s action on FXa mitigates the upregulation of molecules like MCP-1, which are involved in monocyte recruitment and the NF-κB signaling pathway, both key contributors to inflammation and osteoclastogenesis. 3. Protein expression: The illustration also indicates the potential effects of apixaban on the expression of regulatory proteins, including SOX4 and ADAMTS5, and their impact on critical components like aggrecan, which is essential for cartilage integrity. 4. Chondrocyte integrity and bone health: By modulating these inflammatory and catabolic pathways, apixaban may help preserve chondrocyte integrity, mitigate the generation of reactive oxygen species (ROS), and contribute to maintaining joint health by potentially impacting the RANK/RANKL pathway, which is crucial for osteoclast activity and bone resorption
